Left side:
- octan-1-ol: CHEBI:16188; formula C8H18O, charge 0; SMILES CCCCCCCCO
- octadecanoyl-CoA [stearoyl-CoA(4−)]: CHEBI:57394; formula C39H66N7O17P3S, charge -4; SMILES CCCCCCCCCCCCCCCCCC(=O)SCCNC(=O)CCNC(=O)[C@H](O)C(C)(C)COP(=O)([O-])OP(=O)([O-])OC[C@H]1O[C@@H](n2cnc3c(N)ncnc32)[C@H](O)[C@@H]1OP(=O)([O-])[O-]
Right side:
- octyl octadecanoate: CHEBI:747031; formula C26H52O2, charge 0
- CoA [coenzyme A(4−)]: CHEBI:57287; formula C21H32N7O16P3S, charge -4; SMILES CC(C)(COP(=O)([O-])OP(=O)([O-])OC[C@H]1O[C@@H](n2cnc3c(N)ncnc32)[C@H](O)[C@@H]1OP(=O)([O-])[O-])[C@@H](O)C(=O)NCCC(=O)NCCS
Status: approved, chemically balanced.

Literature: PMID:17323080

These participants make up RHEA:86647: octan-1-ol + octadecanoyl-CoA = octyl octadecanoate + CoA
Specific form of: a medium-chain primary fatty alcohol + a fatty acyl-CoA = a medium-chain alcohol wax ester + CoA (RHEA:85935)
